# Pbp2, phosphatidylethanolamine binding protein 2 (Macaca mulatta)

Lipid-related gene in the LIPID MAPS Proteome Database (LMP012969). Gene ID 246145. UniProt M0RB80.

Synonyms: Pebp2; Pebp-2;
Alternate names: phosphatidylethanolamine-binding protein 2; phosphatidylethanlomine binding protein 2;
Map Location: 4q43
Summary: may be involved in the MAP kinase signaling pathway, with a role in spermatogenesis or posttesticular sperm maturation [RGD, Feb 2006]